selfotel
Gallus gallus, Comparative Toxicogenomics Database, MeSH C053672

Effects on cell and tissue processes:
- selfotel inhibits the reaction [3-hydroxyglutaric acid results in increased necrotic cell death], in Embryo, Nonmammalian, Telencephalon, Neurons, Cells, Cultured (PMID 10759157)
